Organism: Campylobacter jejuni subsp. jejuni serotype O:23/36 (strain 81-176)

Sub-pathway: acetyl-CoA from acetate
Step 1 of 2: Acetate kinase, gene ackA (CJJ81176_0712), UniProt A1VZ44, EC 2.7.2.1
  acetate + ATP = acetyl phosphate + ADP [RHEA:11352]
  Cofactors: Mg(2+), Mn(2+)
  Location: Cytoplasm
  Evidence for the pathway: by sequence model

Pathway: acetyl-CoA biosynthesis (metabolic intermediate biosynthesis) in Campylobacter jejuni subsp. jejuni serotype O:23/36 (strain 81-176).
